MNXR201826: reaction in the MetaNetX namespace

Reaction: 2 Na(+) [side 1] + acetoacetate [side 1] = 2 Na(+) [side 2] + acetoacetate [side 2]
Mass and charge balanced. Transport between compartments.

The same reaction in each source database:
- Rhea 72963: acetoacetate(out) + 2 Na(+)(out) = acetoacetate(in) + 2 Na(+)(in)
